A tailoring enzyme of natural product biosynthesis.

Organism: Chaetomium globosum (strain ATCC 6205 / CBS 148.51 / DSM 1962 / NBRC 6347 / NRRL 1970) (Soil fungus)
Cofactors: Heme, Fe
UniProtKB ID P0CU31 and GenPept ID EAQ93007.1 differ in sequence; UniProtKB P0CU31 is the correct one.

Reaction 1: monooxygenation. Stereoselective epoxidation of the olefin at C6-7 in the chaetoglobosin A biosynthesis
  CC1=C[C@@H]2/C=C/C[C@H](C)/C=C(/C)CC/C=C/C(=O)[C@]23C(=O)N[C@@H](Cc2c[nH]c4ccccc24)C3[C@@H]1C => CC1=C[C@@H](C)CC=C[C@H]2[C@@H]3O[C@]3(C)[C@@H](C)C3[C@H](Cc4c[nH]c5ccccc45)NC(=O)[C@]32C(=O)C=CCC1 (Epoxidation of prochaetoglobosin I (chaetoglobosin V) at C6-7 to prochaetoglobosin IV) [intermediate]
  CC1=C[C@@H]2/C=C/C[C@H](C)/C=C(/C)[C@@H](O)[C@@H](O)/C=C/C(=O)[C@]23C(=O)N[C@@H](Cc2c[nH]c4ccccc24)C3[C@@H]1C => CC1=C[C@@H](C)CC=C[C@H]2[C@@H]3O[C@]3(C)[C@@H](C)C3[C@H](Cc4c[nH]c5ccccc45)NC(=O)[C@]32C(=O)C=C[C@H](O)[C@@H]1O (Epoxidation of cytoglobosin D at C6-7 to 20-dihydro-chaetoglobosin A) [intermediate]
  CC1=C[C@@H]2/C=C/C[C@H](C)/C=C(/C)[C@@H](O)C(=O)/C=C/C(=O)[C@]23C(=O)N[C@@H](Cc2c[nH]c4ccccc24)C3[C@@H]1C => CC1=C[C@@H](C)CC=C[C@H]2[C@@H]3O[C@]3(C)[C@@H](C)C3[C@H](Cc4c[nH]c5ccccc45)NC(=O)[C@]32C(=O)C=CC(=O)[C@@H]1O (Epoxidation of chaetoglobosin J at C6-7 to chaetoglobosin A)
  reaction SMARTS: [#6:1]1(:[#6:36]:[#7:35]:[#6:30]2:[#6:31]:[#6:32]:[#6:33]:[#6:34]:[#6:29]:1:2)-[#6:2]\[#6@:3]1-[#6@:13]2-[#6@@:7]3(-[#6:27](=[#8:28])-[#6:26]=[#6:25]-[#6:24]-[#6:23]-[#6:21](-[#6:22])=[#6:20]-[#6@@:18](/[#6:19])-[#6:17]-[#6:16]=[#6:15]/[#6@:8]-3-[#6:9]=[#6:10](-[#6:14])-[#6@:11]/2/[#6:12])/[#6:5](=[#8:6])-[#7:4]-1>>[#6:1]1(:[#6:36]:[#7:35]:[#6:30]2:[#6:31]:[#6:32]:[#6:33]:[#6:34]:[#6:29]:1:2)-[#6:2]\[#6@:3]1-[#6@:13]2-[#6@@:7]3(-[#6:27](=[#8:28])-[#6:26]=[#6:25]-[#6:24]-[#6:23]-[#6:21](-[#6:22])=[#6:20]-[#6@@:18](/[#6:19])-[#6:17]-[#6:16]=[#6:15]/[#6@:8]-3-[#6@@:9]3\[#8]-[#6@:10]-3(/[#6:14])-[#6@:11]/2/[#6:12])/[#6:5](=[#8:6])-[#7:4]-1
  evidence: Knock-out studies; doi:10.1021/ja402828w

References: doi:10.1021/ja402828w

The enzyme is CheE, Cytochrome P450 (MITE MITE0000210; uniprot P0CU31, genpept EAQ93007.1).